MNXR165303: sucrose-3-(2-methyl)butanoyll-4-isovaleroyl-3'-isovaleroyl-2-acetyltransferase

Reaction: acetyl-CoA + 3-(2-methylbutanoyl)-3',4-di(3-methylbutanoyl)sucrose = 2-acetyl-3-(2-methylbutanoyl)-3',4-di(3-methylbutanoyl)sucrose + CoA
Mass and charge balanced.
Compounds:
- acetyl-CoA (MNXM1104266; chebi:57288), C23H34N7O17P3S, charge -4, SMILES CC(=O)SCCNC(=O)CCNC(=O)[C@H](O)C(C)(C)COP(=O)([O-])OP(=O)([O-])OC[C@H]1O[C@@H](N2C=NC3=C2N=CN=C3N)[C@H](O)[C@@H]1OP(=O)([O-])[O-]
- 3-(2-methylbutanoyl)-3',4-di(3-methylbutanoyl)sucrose (MNXM683051; metacycM:CPD-19048), C27H46O14, charge 0, SMILES CCC(C)C(=O)O[C@@H]1[C@@H](O)[C@@H](O[C@]2(CO)O[C@H](CO)[C@@H](O)[C@@H]2OC(=O)CC(C)C)O[C@H](CO)[C@H]1OC(=O)CC(C)C
- 2-acetyl-3-(2-methylbutanoyl)-3',4-di(3-methylbutanoyl)sucrose (MNXM683043; metacycM:CPD-19049), C29H48O15, charge 0, SMILES CCC(C)C(=O)O[C@@H]1[C@@H](OC(C)=O)[C@@H](O[C@]2(CO)O[C@H](CO)[C@@H](O)[C@@H]2OC(=O)CC(C)C)O[C@H](CO)[C@H]1OC(=O)CC(C)C
- CoA (MNXM727276; chebi:57287), C21H32N7O16P3S, charge -4, SMILES CC(C)(COP(=O)([O-])OP(=O)([O-])OC[C@H]1O[C@@H](N2C=NC3=C2N=CN=C3N)[C@H](O)[C@@H]1OP(=O)([O-])[O-])[C@@H](O)C(=O)NCCC(=O)NCCS
EC numbers: 2.3.1

The same reaction in each source database:
- MetaCyc RXN18C3-36 (sucrose-3-(2-methyl)butanoyll-4-isovaleroyl-3'-isovaleroyl-2-acetyltransferase): 3-(2-methylbutanoyl)-3',4-di(3-methylbutanoyl)sucrose + acetyl-CoA => 2-acetyl-3-(2-methylbutanoyl)-3',4-di(3-methylbutanoyl)sucrose + coenzyme A
